Pathway figure: Evasion of Antiviral Innate Immunity by Porcine Reproductive and Respiratory Syndrome Virus
Paper: Evasion of Antiviral Innate Immunity by Porcine Reproductive and Respiratory Syndrome Virus. Tong-Yun Wang, et al. Front Microbiol. 2021;12:693799. PMC8430839, F2
Text mining of the figure suggests these Homo sapiens genes: IRF9, TYK2, IFNAR2, JAK1, STAT2

Caption: Evasion of the IFNAR-JAK-STAT signaling pathway by PRRSV. The antiviral activities of IFN-I and other cytokines are initiated by binding to their receptors to trigger a signaling cascade. Viral proteins from PRRSV interact with indicated adaptors to block signal transduction. P, phosphate.
